cry-dash (ZFIN:ZDB-GENE-040617-2)
GO-CAM causal activity model. Organism: Danio rerio.

Annotated activities:
- cry-dash has damaged DNA binding [PMID 15147276]
- cry-dash has deoxyribodipyrimidine photo-lyase activity [PMID 15147276]
- cry-dash has flavin adenine dinucleotide binding [PMID 15147276]
- cry-dash acts causally upstream of or within not negative regulation of DNA-templated transcription [PMID 15147276]
- cry-dash acts causally upstream of or within photoreactive repair [PMID 15147276]